A drug

## Efficacy
  Active immunization (pneumococcal)

Name of this drug: Meningococcus A,C,Y,W-135, tetravalent purified polysaccharides antigen conjugated
KEGG drug D10535
Also called: Menactra (TN); Nimenrix (TN)

## Classification
  Anatomical Therapeutic Chemical (ATC) classification > J ANTIINFECTIVES FOR SYSTEMIC USE > J07 VACCINES > J07A BACTERIAL VACCINES > J07AH Meningococcal vaccines > J07AH08 Meningococcus A,C,Y,W-135, tetravalent purified polysaccharides antigen conjugated
  USP drug classification > Immunological Agents > Vaccines > Meningococcal > Meningococcal Polysaccharide (Groups A, C, Y and W-135) Diphtheria Toxoid Conjugate Vaccine (MCV4P)
  New drug approvals in Europe [br08329.html] > European public assessment reports (EPAR) authorised medicine
  New drug approvals in Japan [br08318.html] > Drugs with new active ingredients

## Comment
  ATC code: J07AH08
  Product: D10535<US>

## Cross-references
  PubChem: 254741497
